uroporphyrinogen decarboxylase (Uroporphyrinogen decarboxylase, hemE, UniProt A6VDF5)

Organism: Pseudomonas paraeruginosa PA7
EC: 4.1.1.37

Function
Catalyzes the decarboxylation of four acetate groups of uroporphyrinogen-III to yield coproporphyrinogen-III.

Reactions catalysed
Uroporphyrinogen III + 4 Hydrogen Ion => 4 Carbon dioxide + Coproporphyrinogen III
Uroporphyrinogen I + 4 Hydrogen Ion => 4 Carbon dioxide + Coproporphyrinogen I